Equation: a 3'-hydroxyflavone + S-adenosyl-L-methionine = a 3'-methoxyflavone + S-adenosyl-L-homocysteine + H(+)
Left side:
- a 3'-hydroxyflavone [3'-hydroxyflavonoid]: CHEBI:27741; formula C15HO3R9, charge 0; SMILES *c1c(*)c(O)c(*)c(-c2oc3c(*)c(*)c(*)c(*)c3c(=O)c2*)c1*
- S-adenosyl-L-methionine [S-adenosyl-L-methionine zwitterion]: CHEBI:59789; formula C15H23N6O5S, charge 1; SMILES C[S+](CC[C@H]([NH3+])C(=O)[O-])C[C@H]1O[C@@H](n2cnc3c(N)ncnc32)[C@H](O)[C@@H]1O
Right side:
- a 3'-methoxyflavone [3'-methoxyflavones]: CHEBI:138730; formula C16H3O3R9, charge 0; SMILES *c1c(*)c(OC)c(*)c(-c2oc3c(*)c(*)c(*)c(*)c3c(=O)c2*)c1*
- S-adenosyl-L-homocysteine [S-adenosyl-L-homocysteine zwitterion]: CHEBI:57856; formula C14H20N6O5S, charge 0; SMILES Nc1ncnc2c1ncn2[C@@H]1O[C@H](CSCC[C@H]([NH3+])C(=O)[O-])[C@@H](O)[C@H]1O
- H(+) [hydron]: CHEBI:15378; formula H, charge 1; SMILES [H+]
Reaction SMILES (left to right): *C1=C(*)C(*)=C2C(=O)C(*)=C(C3=C(*)C(O)=C(*)C(*)=C3*)OC2=C1*.C[S+](CC[C@H]([NH3+])C(=O)[O-])C[C@H]1O[C@@H](N2C=NC3=C2N=CN=C3N)[C@H](O)[C@@H]1O>>*C1=C(*)C2=C(C(=O)C(*)=C(C3=C(*)C(OC)=C(*)C(*)=C3*)O2)C(*)=C1*.NC1=NC=NC2=C1N=CN2[C@@H]1O[C@H](CSCC[C@H]([NH3+])C(=O)[O-])[C@@H](O)[C@H]1O.[H+]
Status: approved, chemically balanced.
General form of 5 reaction(s):
- luteolin + S-adenosyl-L-methionine = chrysoeriol + S-adenosyl-L-homocysteine + H(+) (RHEA:14589)
- myricetin + S-adenosyl-L-methionine = laricitrin + S-adenosyl-L-homocysteine + H(+) (RHEA:25629)
- quercetin + S-adenosyl-L-methionine = isorhamnetin + S-adenosyl-L-homocysteine + H(+) (RHEA:60944)
- rhamnetin + S-adenosyl-L-methionine = rhamnacene + S-adenosyl-L-homocysteine + H(+) (RHEA:73271)
- 3',4',5,7-tetrahydroxy-3-methoxyflavone + S-adenosyl-L-methionine = 3,3'-O-dimethylquercetin + S-adenosyl-L-homocysteine + H(+) (RHEA:74715)

Enzymes curated in Swiss-Prot (6 proteins, 5 organisms):
- Arabidopsis thaliana (Mouse-ear cress): OMT1 (Q9FK25; experimental; PMID:12777055)
- Chrysosplenium americanum (American golden saxifrage): OMT1 (P59049; physiological direction left-to-right; experimental; PMID:9514654); OMT2 (Q42653; physiological direction left-to-right; experimental; PMID:9514654)
- Mentha piperita (Peppermint) (Mentha aquatica x Mentha spicata): OMT3 (Q6VMV9; physiological direction left-to-right; experimental; PMID:14697269)
- Oryza sativa subsp. japonica (Rice): COMT (Q6ZD89; experimental; PMID:16412485)
- Solanum habrochaites (Wild tomato) (Lycopersicon hirsutum): MOMT1 (F2YTN4; experimental; PMID:21343428)

Literature: PMID:20580386, PMID:12482447, PMID:19525322

Enzyme classification: EC 2.1.1.267, flavonoid 3',5'-methyltransferase; EC 2.1.1.42, flavone 3'-O-methyltransferase
Gene Ontology function: GO:0102822 flavone 3'-O-methyltransferase activity
Cross-references: MetaCyc RXN-13955
Rhea entry RHEA:55332.
